# MsmR regulon

Organism: Bacillus halodurans C-125
Source: RegPrecise 3
Regulator type: Transcription factor
Regulation mode: repressor
Size: 5 genes in 1 operons
Method: comparative genomics reconstruction; positions are relative to the first gene's start codon

Regulated operons:
- msmR-msmE-msmF-msmG-agaL. Site: TATTGAAAACGCTTACCCTA at -97 (score 5.8). Genes: msmR (BH2227): Transcriptional regulator of alpha-galactoside utilization, LacI family; msmE (BH2226): Multiple sugar ABC transporter, stachyose-binding protein; msmF (BH2225): Multiple sugar ABC transporter, membrane-spanning permease protein MsmF; msmG (BH2224): Multiple sugar ABC transporter, membrane-spanning permease protein MsmG; agaL (BH2223): Alpha-galactosidase (EC 3.2.1.22).

Biological process: Alpha-galactosides utilization
Effector: Alpha-galactosides
Regulator family: LacI
Regulator locus tag: BH2227
Regulog: MsmR - Bacillales
